Left side:
- 1,2,3-tri-(9Z-octadecenoyl)-glycerol [triolein]: CHEBI:53753; formula C57H104O6, charge 0; SMILES CCCCCCCC/C=C\CCCCCCCC(=O)OCC(COC(=O)CCCCCCC/C=C\CCCCCCCC)OC(=O)CCCCCCC/C=C\CCCCCCCC
- H2O [water]: CHEBI:15377; formula H2O, charge 0; SMILES O
Right side:
- di-(9Z)-octadecenoylglycerol [dioleoylglycerol]: CHEBI:75945; formula C39H72O5, charge 0; SMILES [1*]OCC(COC(=O)CCCCCCC/C=C\CCCCCCCC)O[2*]
- (9Z)-octadecenoate [oleate]: CHEBI:30823; formula C18H33O2, charge -1; SMILES CCCCCCCC/C=C\CCCCCCCC(=O)[O-]
- H(+) [hydron]: CHEBI:15378; formula H, charge 1; SMILES [H+]
Reaction SMILES (left to right): CCCCCCCC/C=C\CCCCCCCC(=O)OCC(COC(=O)CCCCCCC/C=C\CCCCCCCC)OC(=O)CCCCCCC/C=C\CCCCCCCC.[H]O[H]>>[1*]OCC(COC(=O)CCCCCCC/C=C\CCCCCCCC)O[2*].CCCCCCCC/C=C\CCCCCCCC(=O)[O-].[H+]
Status: approved, chemically balanced.

Enzymes curated in Swiss-Prot (61 proteins, 20 organisms):
- Amycolatopsis mediterranei (strain S699) (Nocardia mediterranei): cut1, Cutinase (P0DX29; experimental; PMID:21145735)
- Arabidopsis thaliana (Mouse-ear cress): SDP1, Triacylglycerol lipase SDP1 (Q9LZA6; physiological direction left-to-right; experimental; PMID:16473965)
- Bos taurus (Bovine): PNLIPRP2, Pancreatic lipase-related protein 2 (A5PK46; physiological direction left-to-right; by similarity); LPL, Lipoprotein lipase (P11151; physiological direction left-to-right; by similarity); LIPE, Hormone-sensitive lipase (P16386; physiological direction left-to-right; by similarity); CEL, Bile salt-activated lipase (P30122; physiological direction left-to-right; experimental; PMID:10220579); LIPC, Hepatic triacylglycerol lipase (Q3SZ79; physiological direction left-to-right; by similarity)
- Homo sapiens (Human): DDHD2, Triacylglycerol hydrolase DDHD2 (O94830; physiological direction left-to-right; experimental; PMID:37832604); LPL, Lipoprotein lipase (P06858; physiological direction left-to-right; experimental; PMID:12032167); LIPC, Hepatic triacylglycerol lipase (P11150; physiological direction left-to-right; experimental; PMID:12032167, PMID:7592706, PMID:8798474); PNLIP, Pancreatic triacylglycerol lipase (P16233; physiological direction left-to-right; experimental; PMID:10769148, PMID:17401110); CEL, Bile salt-activated lipase (P19835; physiological direction left-to-right; experimental; PMID:10220579); PNLIPRP2, Pancreatic lipase-related protein 2 (P54317; physiological direction left-to-right; experimental; PMID:18702514, PMID:19451396, PMID:21652702, PMID:21865348, PMID:26494624); LIPE, Hormone-sensitive lipase (Q05469; physiological direction left-to-right; experimental; PMID:15955102); PLB1, Phospholipase B1, membrane-associated (Q6P1J6; physiological direction left-to-right; by similarity); LIPG, Endothelial lipase (Q9Y5X9; physiological direction left-to-right; experimental; PMID:12032167)
- Mus musculus (Mouse): Lpl, Lipoprotein lipase (P11152; physiological direction left-to-right; by similarity); Pnliprp2, Pancreatic lipase-related protein 2 (P17892; physiological direction left-to-right; experimental; PMID:21382969); Lipc, Hepatic triacylglycerol lipase (P27656; physiological direction left-to-right; by similarity); Lipe, Hormone-sensitive lipase (P54310; physiological direction left-to-right; by similarity); Plb1, Phospholipase B1, membrane-associated (Q3TTY0; physiological direction left-to-right; by similarity); Cel, Bile salt-activated lipase (Q64285; physiological direction left-to-right; experimental; PMID:27509211); Pnlip, Pancreatic triacylglycerol lipase (Q6P8U6; physiological direction left-to-right; experimental; PMID:10769148); Ddhd2, Triacylglycerol hydrolase DDHD2 (Q80Y98; physiological direction left-to-right; experimental; PMID:25267624, PMID:37832604); Lipg, Endothelial lipase (Q9WVG5; physiological direction left-to-right; by similarity)
- Mycobacterium tuberculosis (strain ATCC 25618 / H37Rv): lipY, Triacylglycerol lipase (I6Y2J4; experimental; PMID:16354661, PMID:31034693)
- Rattus norvegicus (Rat): Plb1, Phospholipase B1, membrane-associated (O54728; physiological direction left-to-right; experimental; PMID:11401559, PMID:9442064, PMID:9442065); Lipc, Hepatic triacylglycerol lipase (P07867; physiological direction left-to-right; by similarity); Cel, Bile salt-activated lipase (P07882; physiological direction left-to-right; by similarity); Lipe, Hormone-sensitive lipase (P15304; physiological direction left-to-right; by similarity); Pnlip, Pancreatic triacylglycerol lipase (P27657; physiological direction left-to-right; experimental; PMID:10769148, PMID:8203536); Pnliprp2, Pancreatic lipase-related protein 2 (P54318; physiological direction left-to-right; experimental; PMID:8656075); Lpl, Lipoprotein lipase (Q06000; physiological direction left-to-right; by similarity); Lipg, Endothelial lipase (Q8VBX1; physiological direction left-to-right; by similarity)
- Saccharomyces cerevisiae (strain ATCC 204508 / S288c) (Baker's yeast): TGL4, Triacylglycerol lipase 4 (P36165; physiological direction left-to-right; experimental; PMID:16267052, PMID:20332534); TGL3, Triacylglycerol lipase 3 (P40308; physiological direction left-to-right; experimental; PMID:16267052, PMID:20016004); AYR1, NADPH-dependent 1-acyldihydroxyacetone phosphate reductase (P40471; physiological direction left-to-right; experimental; PMID:24187129); TGL2, Triacylglycerol lipase 2 (P54857; physiological direction left-to-right; experimental; PMID:19959834)
- Sus scrofa (Pig): PNLIPRP2, Pancreatic lipase-related protein 2 (D7EZN2; physiological direction left-to-right; experimental; PMID:23770034); PNLIP, Pancreatic triacylglycerol lipase (P00591; physiological direction left-to-right; by similarity); LPL, Lipoprotein lipase (P49923; physiological direction left-to-right; by similarity); LIPE, Hormone-sensitive lipase (Q68J42; physiological direction left-to-right; by similarity)
- Caenorhabditis elegans: lipl-4, Lipase lipl-4 (Q94252; curator inference; PMID:25554789)
- Cavia porcellus (Guinea pig): PLB1, Phospholipase B1, membrane-associated (O70320; physiological direction left-to-right; by similarity); LPL, Lipoprotein lipase (P11153; physiological direction left-to-right; by similarity); PNLIP, Pancreatic triacylglycerol lipase (P50903; physiological direction left-to-right; by similarity); PNLIPRP2, Pancreatic lipase-related protein 2 (P81139; physiological direction left-to-right; by similarity)
- Equus caballus (Horse): PNLIP, Pancreatic triacylglycerol lipase (P29183; physiological direction left-to-right; by similarity)
- Felis catus (Cat) (Felis silvestris catus): LPL, Lipoprotein lipase (P55031; physiological direction left-to-right; by similarity); PNLIP, Pancreatic triacylglycerol lipase (P83629; physiological direction left-to-right; by similarity)
- Gallus gallus (Chicken): LPL, Lipoprotein lipase (P11602; physiological direction left-to-right; by similarity)
- Ictidomys tridecemlineatus (Thirteen-lined ground squirrel) (Spermophilus tridecemlineatus): PNLIP, Pancreatic triacylglycerol lipase (O88354; physiological direction left-to-right; by similarity); LIPE, Hormone-sensitive lipase (Q9R101; physiological direction left-to-right; by similarity)
- Monodelphis domestica (Gray short-tailed opossum): PLB1, Phospholipase B1, membrane-associated (Q06HQ7; physiological direction left-to-right; by similarity)
- Myocastor coypus (Coypu) (Mus coypus): PNLIPRP2, Pancreatic lipase-related protein 2 (Q64424; physiological direction left-to-right; by similarity); PNLIP, Pancreatic triacylglycerol lipase (Q64425; physiological direction left-to-right; by similarity)
- Oryctolagus cuniculus (Rabbit): LIPC, Hepatic triacylglycerol lipase (O46559; physiological direction left-to-right; by similarity); PNLIP, Pancreatic triacylglycerol lipase (Q02157; physiological direction left-to-right; by similarity); PLB1, Phospholipase B1, membrane-associated (Q05017; physiological direction left-to-right; by similarity)
- Ovis aries (Sheep): LPL, Lipoprotein lipase (Q29524; physiological direction left-to-right; by similarity)
- Papio anubis (Olive baboon): LPL, Lipoprotein lipase (P49060; physiological direction left-to-right; by similarity)

Literature: PMID:19959834, PMID:7592706, PMID:10769148, PMID:16473965, PMID:26398213, PMID:26494624, PMID:16267052, PMID:16354661, PMID:20332534, PMID:21382969, PMID:21865348, PMID:23770034, PMID:15955102, PMID:27509211, PMID:12032167, PMID:25554789

These participants make up RHEA:38575: 1,2,3-tri-(9Z-octadecenoyl)-glycerol + H2O = di-(9Z)-octadecenoylglycerol + (9Z)-octadecenoate + H(+)
Gene Ontology function: GO:0004806 triacylglycerol lipase activity
Specific form of: a triacylglycerol + H2O = a diacylglycerol + a fatty acid + H(+) (RHEA:12044)
General form of 3 reaction(s):
- 1,2-di-(9Z-octadecenoyl)-glycerol + (9Z)-octadecenoate + H(+) = 1,2,3-tri-(9Z-octadecenoyl)-glycerol + H2O (RHEA:38379)
- 1,2,3-tri-(9Z-octadecenoyl)-glycerol + H2O = 1,3-di-(9Z-octadecenoyl)-glycerol + (9Z)-octadecenoate + H(+) (RHEA:38387)
- 1,2,3-tri-(9Z-octadecenoyl)-glycerol + H2O = 2,3-di-(9Z)-octadecenoyl-sn-glycerol + (9Z)-octadecenoate + H(+) (RHEA:38391)
